titanium dioxide (part 2 of 13)
Mus musculus, Comparative Toxicogenomics Database, MeSH C009495

- Sarnp, Sars1, Sass6, Satb2, Sav1, Sbds, Sbf1, Sbno1, Sbno2, Scaf1, Scaf11, Scaf8, Scamp4, Scap, Scarb1, Scarf2, Scfd1, Scfd2, Schip1, Sclt1, Scmh1, Scn1b, Scn3b, Scn8a, Scnn1b, Sco2, Scoc, Scrn1, Scrt1, Scrt2, Scx, Scyl1, Scyl2, Sdad1, Sdc1, Sdc4, Sdf2, Sdf2l1, Sdf4, Sdha, Sdk2, Sdr39u1, Sec16a, Sec23a, Sec24c, Sec61a2, Sec61g, Sec62, Sec63, Secisbp2, Sel1l3, Selenoi, Selenok, Sema3b, Sema3d, Sema3e, Sema4b, Sema4c, Sema4d, Sema4f, Sema4g, Sema5a, Sema5b, Sema6a, Sema6b, Sema6c, Senp2, Senp3, Senp6, Sephs2, Sepsecs, Septin7, Septin10, Septin11, Serf2, Serinc1, Serinc5, Sertad2, Sesn2, Sesn3, Set, Setbp1, Setd3, Setd5, Setd6, Setdb1, Setx, Sez6, Sez6l, Sf3a1, Sf3a2, Sf3b1, Sf3b2, Sf3b5, Sfmbt2, Sfpq, Sfrp2, Sfrp5, Sfswap, Sft2d2, Sfxn1, Sfxn5, Sgk1, Sgms1, Sgo1, Sgpp2, Sgsm2, Sgtb, Sh2b1, Sh2b2, Sh2b3, Sh2d3c, Sh2d5, Sh3bgrl2, Sh3bp2, Sh3bp4, Sh3bp5, Sh3bp5l, Sh3kbp1, Sh3pxd2a, Sh3pxd2b, Sh3rf1, Sh3rf3, Sh3yl1, Shank3, Shc2, Shc3, Shc4, Shcbp1, Shd, Shisa4, Shisa7, Shisa9, Shisal2a, Shisal2b, Shkbp1, Shoc2, Shox2, Shpk, Shq1, Shroom1, Shroom4, Siah2, Sidt1, Siglec15, Sigmar1, Sik1, Sik2, Sik3, Sike1 (PMID 35295148)
- Sim1, Sim2, Sin3a, Sin3b, Sipa1, Sipa1l1, Sipa1l3, Sirt2, Sirt3, Sirt7, Siva1, Six1, Six2, Six3, Six3os1, Six4, Six5, Six6, Ska1, Skap2, Ski, Skil, Mtrex, Skor1, Skor2, Slc10a7, Slc11a2, Slc12a2, Slc12a4, Slc12a7, Slc15a4, Slc16a1, Slc16a10, Slc16a11, Slc16a12, Slc16a13, Slc16a3, Slc16a6, Slc17a5, Slc17a7, Slc18a1, Slc18a2, Slc18a3, Slc19a2, Slc1a1, Slc1a2, Slc1a3, Slc1a4, Slc1a5, Slc20a1, Slc22a21, Slc22a23, Slc22a4, Slc22a5, Slc25a1, Slc25a10, Slc25a12, Slc25a17, Slc25a19, Slc25a20, Slc25a23, Slc25a28, Slc25a29, Slc25a30, Slc25a33, Slc25a37, Slc25a38, Slc25a4, Slc25a42, Slc25a43, Slc25a51, Slc26a11, Slc26a4, Slc27a1, Slc27a2, Slc27a3, Slc27a4, Slc29a2, Slc29a3, Slc29a4, Slc2a1, Slc2a10, Slc2a12, Slc2a13, Slc2a4, Slc30a10, Slc30a2, Slc30a3, Slc30a4, Slc30a6, Slc30a7, Slc32a1, Slc33a1, Slc35a3, Slc35a5, Slc35b2, Slc35b3, Slc35b4, Slc35d3, Slc35e1, Slc35e4, Slc35f1, Slc35f2, Slc35g2, Slc37a1, Slc38a1, Slc38a2, Slc39a1, Slc39a10, Slc39a7, Slc3a2, Slc44a5, Slc46a1, Slc46a3, Slc49a3, Slc4a11, Slc4a2, Slc4a3, Slc4a7, Slc52a2, Slc5a7, Slc5a8, Slc66a2, Slc6a1, Slc6a11, Slc6a20a, Slc6a5, Slc6a7, Slc6a8, Slc6a9, Slc7a1, Slc7a14, Slc7a5, Slc7a6, Slc7a8, Slc8a2, Slc8a3, Slc8b1, Slc9a1, Nherf1, Slc9a5, Slc9a8, Slco3a1, Slco5a1, Slf2, Slit1, Slit2, Slitrk1, Slitrk4, Slitrk5 (PMID 35295148)
- Slk, Prelid3a, Slu7, Slx1b, Smad3, Smad5, Smad9, Smagp, Smarca2, Smarca4, Smarcb1, Smarcd3, Smc1a, Smc1b, Smc2, Smc5, Smcr8, Ppp4r3b, Smg6, Smg7, Smndc1, Smo, Smox, Smoc1, Smoc2, Smpdl3a, Sms, Smtn, Smtnl2, Smu1, Smyd3, Smyd5, Snai1, Snap23, Snap91, Snapc1, Snapc2, Snapc3, Snapc4, Snapc5, Sncaip, Snip1, Snord104, Snph, Snrk, Snrnp200, Snrnp70, Snrpa, Snrpa1, Snrpb, Snrpd2, Snrpd3, Snrpe, Snta1, Sntb1, Sntb2, Sntg1, Snx12, Snx14, Snx17, Snx18, Snx22, Snx27, Snx30, Snx33, Snx4, Snx9, Sobp, Socs1, Socs3, Socs4, Socs5, Socs6, Socs7, Sorbs1, Sorbs3, Sorcs1, Sorcs2, Sorl1, Sos1, Sostdc1, Sowahb, Sox1, Sox10, Sox11, Sox12, Sox14, Sox17, Sox18, Sox2, Sox21, Sox2ot, Sox3, Sox4, Sox5, Sox8, Sox9, Sp3, Sp4, Sp6, Sp7, Sp9, Spaca6, Spag1, Spag4, Spag6, Spata6, Spata7, Spats2, Spc25, Spdl1, Speg, Spen, Spg11, Spg21, Spi1, Spice1, Spint2, Spire2, Spns1, Spns2, Spock1, Sppl3, Spr, Spred2, Spred3, Spry2, Spryd3, Spsb1, Sptb, Sptbn2, Sptbn4, Spty2d1, Sra1, Srbd1, Srcin1, Srd5a1, Srd5a2, Srebf2, Srf, Srgap2, Srgap3, Srp54c, Srp68, Srp72, Srp9, Srpk1, Srpra, Srr, Srrm1, Srrm2 (PMID 35295148)
- Srrm4, Srrt, Srsf10, Srsf12, Srsf2, Srsf5, Srsf7, Srxn1, Ss18l1, Ssb, Ssbp1, Ssbp2, Ssbp3, Ssbp4, Ssc4d, Ssh1, Ssh3, Ssr1, Ssr3, Ssr4, Ssrp1, Znrd2, Sstr1, Sstr4, St13, St3gal1, St3gal2, St3gal3, St3gal6, St6galnac2, St6galnac6, St8sia1, St8sia3, St8sia5, St8sia6, Stac2, Stag1, Stambpl1, Stard10, Stard3, Stard6, Stard7, Stat3, Stat5a, Stau1, Stc2, Stil, Stim1, Stip1, Stk11ip, Stk16, Stk17b, Whr1, Stk24, Stk3, Stk32c, Stk38, Stk39, Stk4, Stmn1, Stom, Stoml2, Ston2, Stox1, Stox2, Strap, Strip1, Strn, Stt3a, Stub1, Stx18, Stx1a, Stx3, Stx4a, Stx6, Stx7, Stxbp1, Stxbp4, Stxbp5l, Stxbp6, Styx, Sufu, Sugp1, Sugp2, Sumf1, Sun1, Supt16, Supt3, Supt4a, Supt5, Surf4, Susd1, Susd5, Suv39h1, Suv39h2, Suz12, Sv2c, Svep1, Svop, Syap1, Syce2, Syde2, Syn1, Syncrip, Syndig1l, Syne2, Synj2, Synm, Synpo, Syp, Sypl2, Sys1, Syt10, Syt12, Syt13, Syt2, Syt6, Syt7, Syvn1, Szrd1, Szt2, T, Tab2, Tac1, Tacc1, Tacc3, Taco1, Tacstd2, Tada1, Tada2b, Taf1, Taf15, Taf1c, Taf1d, Taf4, Taf5, Taf9, Tagln2, Tanc2, Taok3, Tap1, Tap2, Tapbp, Tarbp2, Tardbp, Tars1, Tas1r1, Tasor, Tasp1, Tatdn1 (PMID 35295148)
- Tatdn2, Tatdn3, Tax1bp1, Tax1bp3, Tbc1d1, Tbc1d10b, Tbc1d12, Tbc1d13, Tbc1d14, Tbc1d15, Tbc1d17, Tbc1d19, Tbc1d2, Tbc1d22a, Tbc1d24, Tbc1d25, Tbc1d2b, Tbc1d30, Tbc1d4, Tbc1d9, Tbcb, Tbcc, Tbccd1, Tbce, Tbck, Tbl1xr1, Tbr1, Tbrg1, Tbx18, Tbx2, Tbx20, Tbx3, Tbx5, Tbxa2r, Tcea2, Tcea3, Tceanc, Tcerg1, Tcerg1l, Tcf20, Tcf25, Tcf7l1, Tcf7l2, Tchh, Tchp, Tcp11, Tcta, Drc5, Tcte2, Dynlt2b, Tdp1, Tdrd12, Tdrd3, Tdrd6, Tdrkh, Tead1, Tead2, Tead3, Tead4, Tecpr1, Tecpr2, Tef, Tekt4, Tekt5, Telo2, Tenm4, Spmip8, Terb1, Terf1, Terf2, Tes, Tesk1, Tet2, Tet3, Tex12, Tex2, Tex264, Tfam, Tfap2a, Tfap2c, Tfap2e, Tfap4, Tfb1m, Tfb2m, Tfcp2, Tfeb, Tfpt, Tfrc, Tgds, Tgfa, Tgfb1, Tgfb2, Tgfbr1, Tgfbrap1, Tgif2, Tgoln2, Nelfcd, Thap1, Thap11, Thap6, Thap7, Thbs4, Thg1l, Thnsl1, Thnsl2, Thoc5, Thoc6, Thoc7, Thop1, Thra, Thrap3, Thumpd1, Thy1, Tial1, Tiam2, Tigd2, Tigd3, Tigd5, Timm13, Timm17a, Timm44, Timm8b, Timm9, Tinf2, Tiparp, Tirap, Tjp1, Tjp2, Tjp3, Tle1, Tle2, Tle3, Tll2, Tlx1, Tlx2, Tlx3, Tm2d2, Tm2d3, Tm7sf3, Tm9sf2, Tm9sf3, Tmbim4, Tmc6, Tmc7, Tmc8, Tmcc2, Tmcc3, Tmco1, Tmco4, Tango6 (PMID 35295148)
- Tmed3, Tmed4, Tmed7, Tmed8, Tmeff1, Tmeff2, Tmem101, Tmem106b, Tmem107, Tmem108, Tmem11, Emc3, Tmem115, Tmem120a, Tmem120b, Tmem121, Tmem127, Tmem131, Tmem132a, Tmem132c, Tmem132d, Tmem135, Tlcd5, Tmem145, Tmem14c, Tmem150a, Tmem150c, Tmem158, Ldaf1, Tmem160, Tmem163, Tmem164, Tmem165, Tmem167, Tmem167b, Tmem168, Tmem17, Tmem175, Tmem177, Tmem179, Tmem18, Tmem191, Tmem198, Tmem200a, Tmem200c, Pacc1, Tmem214, Tmem215, Tmem216, Tmem217, Tmem221, Tmem222, Tmem229a, Tmem231, Tmem25, Tmem254, Tmem278, Tmem33, Tmem41a, Tmem47, Tmem53, Tmem59, Tmem63a, Tmem63b, Tmem64, Tmem65, Saraf, Tmem67, Tmem79, Tmem80, Tmem8b, Tmem98, Tmod2, Tmod3, Tmprss2, Tmtc2, Tmub2, Tmx1, Tnfaip2, Tnfaip8l2, Tnfaip8l3, Tnfrsf12a, Tnfrsf13b, Tnfrsf13c, Tnfrsf19, Tnfrsf1a, Tnfrsf1b, Tnfrsf21, Tnfsf9, Tnip1, Tnip2, Tnks, Tnks2, Tnpo1, Tnpo2, Tnpo3, Tnrc18, Tnrc6a, Tnrc6b, Tnrc6c, Tns1, Tnxb, Tob1, Tob2, Toe1, Tollip, Tom1, Tom1l1, Tom1l2, Tomm34, Tomm40, Tomm5, Tomm6, Top1, Top2b, Top3b, Topors, Tor1a, Tor1aip2, Tor1b, Tor2a, Tor3a, Tox3, Tpbg, Tpd52, Tpd52l1, Tpm1, Tpm3, Tpm4, Tpra1, Tprn, Tpst1, Tpst2, Tra2a, Tradd, Traf2, Traf7, Trafd1, Traip, Trak2, Tram1l1, Tram2, Trap1, Trappc10, Trappc12, Trappc5, Trappc6a, Trhde, Trib1, Trib2 (PMID 35295148)
- Tril, Trim11, Trim13, Trim14, Trim2, Trim24, Trim25, Trim3, Trim30d, Trim32, Trim33, Trim36, Trim37, Trim41, Trim42, Trim62, Trim67, Trim7, Trim72, Trim8, Trim9, Trio, Trip12, Trip13, Trmt10a, Trmt10c, Trmt112, Tyw2, Trmt2a, Trmt5, Trmt6, Trnau1ap, Trnp1, Tro, Trp53bp1, Trp53bp2, Trp53i11, Trp53inp1, Trp53inp2, Trpc1, Trpc4ap, Trpc7, Trpm3, Trpm7, Trub2, Tsc1, Tsc22d1, Tsc22d2, Tsc22d3, Tsen54, Tsga10, Tshz2, Tsix, Tsn, Tspan12, Tspan13, Tspan14, Tspan15, Tspan18, Tspan2, Tspan4, Tspan5, Tspan9, Tspyl2, Tspyl3, Tspyl4, Tspyl5, Eipr1, Tssc4, Tssk6, Gfus, Tstd2, Ttbk1, Ttbk2, Ttk, Ttc1, Ttc21a, Ttc21b, Ttc28, Ttc33, Ttc36, Ttc39b, Ttc39c, Ttc4, Ttc9, Ttf2, Ttll1, Ttll10, Ttll4, Ttpal, Tub, Tubb1, Tubb2a, Tubb4b, Tubb4a, Tubb5, Tubb6, Tubg1, Tubg2, Tubgcp2, Tubgcp6, Tufm, Tulp1, Tulp3, Tusc1, Tusc2, Tusc3, Twf1, Twf2, Twist1, Twist2, Txlng, Txn1, Txn2, Txndc11, Txndc15, Txndc5, Txnl1, Txnl4a, Txnrd3, Tyk2, Tysnd1, U2af2, Uaca, Uap1, Uba52, Ubac2, Ubald1, Ubap1, Ubap2l, Ubash3b, Ubc, Ube2a, Ube2b, Ube2d1, Ube2d3, Ube2e1, Ube2e3, Ube2g2, Ube2k, Ube2l3, Ube2m, Ube2n, Ube2o, Ube2ql1, Ube2s, Ube2t, Ube2v1, Ube2v2, Ube2z, Ube3a (PMID 35295148)
- Ube3b, Ube4a, Ube4b, Ubiad1, Ubn2, Ubr2, Ubr3, Ubr4, Ubr5, Ubr7, Ubtd1, Ubtd2, Ubtf, Ubxn2b, Ubxn4, Ubxn6, Ubxn7, Uchl1, Uchl5, Uck2, Uckl1, Ucn, Ufc1, Ugcg, Ugdh, Ugp2, Ugt8a, Uhrf1, Bltp3a, Bltp3b, Ulk2, Ulk3, Umps, Unc119, Unc119b, Unc13a, Unc13b, Unc45a, Unc45b, Unc5a, Unc5d, Unc79, Unc80, Uncx, Ung, Unkl, Upf3a, Upf3b, Uqcc1, Uqcr11, Uqcrc1, Uqcrc2, Uqcrq, Urm1, Uros, Ush1g, Uso1, Usp13, Usp14, Usp18, Usp19, Usp20, Usp21, Usp22, Usp25, Usp28, Usp3, Usp32, Usp36, Usp4, Usp40, Usp43, Usp44, Usp45, Usp48, Usp5, Usp51, Usp53, Usp8, Uspl1, Ust, Utf1, Utp11, Utp15, Utp18, Utp4, Uxs1, Vamp1, Vamp3, Vamp4, Vamp5, Vars1, Vars2, Vash1, Vash2, Vasp, Vav2, Vax1, Vax2, Vax2os, Vcf1, Vcf2, Vcp, Vcpip1, Vcpkmt, Vdac1, Vdac2, Vdr, Vegfc, Vezt, Vgll2, Vhl, Vim, Vipr1, Vkorc1l1, Vldlr, Vopp1, Vps11, Vps13b, Vps29, Vps33a, Vps35, Vps37c, Vps39, Vps4a, Vps54, Vps8, Vrk2, Vsig10, Vsig8, Vstm2b, Vstm2l, Vsx1, Vsx2, Vta1, Vti1b, Vwa1, Vwa2, Vwa5b2, Vwc2, Wapl, Wars2, Wasf1, Wasf2, Wasf3, Washc2, Wbp11, Rcc1l, Galnt17, Bud23 (PMID 35295148)
- Mettl27, Wdfy1, Wdfy3, Wdr1, Wdr13, Wdr31, Wdr33, Wdr35, Wdr37, Wdr4, Wdr44, Wdr46, Wdr47, Wdr48, Wdr53, Wdr5b, Wdr6, Wdr62, Wdr70, Wdr77, Dnai4, Wdr83, Wdr89, Wee1, Wfs1, Whrn, Nsd3, Wif1, Wipf1, Wipf2, Wipi2, Wnk2, Wnk4, Wnt1, Wnt3, Wnt3a, Wnt4, Wnt5a, Wnt5b, Wnt7b, Wnt9b, Get1, Wrnip1, Wt1, Wtip, Wwc1, Wwox, Wwtr1, Xbp1, Xiap, Xkr4, Xkr5, Xkr6, Xpo1, Xpo6, Xpo7, Xpot, Xrcc2, Xrcc3, Xrcc4, Xrcc6, Xrn1, Xrn2, Xrra1, Xylb, Xylt2, Yaf2, Yap1, Yars1, Ybx1, Ybx2, Ydjc, Yeats4, Yes1, Yif1b, Yipf1, Yipf5, Ypel2, Ythdc2, Ythdf1, Ythdf3, Ywhab, Ywhae, Ywhag, Ywhah, Ywhaz, Yy1, Ptgr3, Zar1, Zbtb14, Zbtb16, Zbtb17, Zbtb21, Zbtb25, Zbtb34, Zbtb4, Zbtb40, Zbtb41, Zbtb42, Zbtb45, Zbtb49, Zbtb7a, Zbtb7b, Zbtb7c, Zbtb8a, Zbtb9, Zc2hc1a, Zc3h10, Zc3h18, Zc3h3, Zc3h6, Zc3h7a, Zc3h7b, Zc3h8, Zc3hav1, Zcchc10, Tut4, Zcchc3, Tut7, Zcchc8, Zcchc9, Zcwpw1, Zdhhc12, Zdhhc15, Zdhhc18, Zdhhc2, Zdhhc21, Zdhhc24, Zdhhc3, Zdhhc4, Zdhhc6, Zdhhc8, Zeb1, Zfand2b, Zfc3h1, Zfhx3, Zfhx4, Zfp105, Zfp110, Zfp113, Zfp12, Zfp13, Zfp14, Zfp142, Zfp143, Zfp148, Zfp157, Zfp160, Zfp189, Zfp24 (PMID 35295148)
- Zfp248, Zfp251, Zfp26, Zfp263, Zfp275, Zfp276, Zfp28, Zfp292, Zfp296, Zfp3, Zfp316, Zfp318, Zfp322a, Zfp324, Zfp329, Zfp334, Zfp335, Zfp346, Zfp354a, Zfp354c, Zfp358, Zfp36, Zfp367, Zfp369, Zfp36l2, Zfp37, Zfp385a, Zfp385c, Zfp39, Zfp395, Zfp41, Zfp410, Zfp414, Zfp420, Zfp422, Zfp428, Zfp438, Zfp467, Zfp472, Zfp473, Zfp503, Zfp513, Zfp516, Zfp518a, Zfp518b, Zfp521, Zfp524, Zfp526, Zfp532, Zfp536, Zfp553, Zfp558, Zfp566, Zfp579, Zfp598, Zfp599, Zfp60, Zfp608, Zfp612, Zfp617, Zfp62, Zfp628, Zfp638, Zfp644, Zfp648, Zfp653, Zfp655, Zfp658, Zfp668, Zfp68, Zfp687, Zfp688, Zfp689, Zfp69, Zfp692, Zfp697, Zfp7, Zfp703, Zfp706, Zfp710, Zfp711, Zfp712, Zfp715, Zfp768, Zfp770, Zfp771, Zfp781b, Zfp786, Zfp787, Zfp800, Zfp81, Zfp830, Zfp839, Zfp846, Zfp865, Zfp871, Zfp872, Zfp882, Zfp90, Zfp94, Zfp954, Zfp963, Zfp964, Zfpl1, Zfpm1, Zfpm2, Zfr, Zfr2, Zfyve1, Zfyve16, Zfyve21, Zgpat, Zhx1, Zhx3, Zic1, Zic2, Zic4, Zic5, Zik1, Zim1, Zkscan16, Zkscan17, Zkscan3, Zmat2, Zmat4, Zmiz1, Zmym1, Zmym3, Zmym5, Zmynd11, Zmynd8, Znhit3, Znrf4, Zpbp2, Zpr1, Zrsr2, Zscan12, Zscan2, Zscan20, Zscan21, Zscan29, Zswim4, Zswim6, Zup1, Zw10, Zwint, Zxdc, Zyg11a, Zyx (PMID 35295148)

Titanium dioxide results in decreased expression of mRNA:
- A4galt, Aasdhppt, Abca14, Abca4, Abca9, Abcd2, Abtb3, Acr, Acsm1, Actl6b, Actrt2, Acvr2a, Adam22, Adam30, Adam32, Adam5, Adap2os, Adat3, Adcy7, Adgrf3, Adgrf5, Adora3, Adra1a, Adra2c, Afg2a, Agap2, Agbl3, Ahsa2, Aif1l, Akap5, Akp3, Alg14, Alox12b, Alox8, Amer3, Ang2, Ankrd12, Ankrd34a, Ankub1, Ap2b1, Apba1, Aph1c, Apold1, Aqp9, Aqr, Arfip1, Arhgap27os3, Arhgap40, Arhgap42, Arhgap6, Arhgef10l, Arhgef4, Arhgef6, Arid2, Arid3b, Arl13a, Arl16, Arl4d, Arl9, Armcx2, Armcx4, Arr3, Arrb2, Art4, Asb10, Asb16, Asic5, Asrgl1, Atf5, Atg9b, Atmin, Atp10d, Dmac2l, Atp7a, Atp8b2, Axdnd1, AY074887, B3galnt2, B3galt1, Bach1, Bag3, Barx2, Bbs12, Bbs5, Bcat1, Bcl10, Bcl2a1d, Bcl3, Bcl6, Bcl6b, Bcl7a, Bdh2, Bdnf, Bend4, Bend6, Bgn, Bhlhb9, Bhlhe41, Bicc1, Bloc1s2, Bltp3a, Bmp10, Bmp2k, Bmp8b, Borcs6, Bpifb6, Brix1, Btbd17, Btbd3, C1d, C2cd4a, C4bp-ps1, C5ar1, Cabp5, Cabyr, Cacna1e, Cacna1g, Cacng7, Calcb, Caln1, Camk2n1, Camk4, Camkk1, Camta1, Cand2, Capns2, Caprin1, Ca13, Cass4, Cbfb, Cbr3, Cbx1, Cbx6, Cbx8, Ccdc112, Ccdc154, Ccdc160, Ccdc172, Ccdc182, Ccdc34, Ccdc74a, Ccl12, Ccl27a, Ccl7, Ccnd3, Ccne2, Ccnj, Ccr2, Ccr8, Ccrl2 (PMID 29264374)
- Cd200r1, Cd209e, Cd300c, Cd300ld, Cd300ld3, Cd300ld4, Cd48, Cd84, Cd86, Cd99l2, Cdc26, Cdk15, Cdkl5, Cdkn2aip, Cdsn, Cebpb, Cebpe, Celf3, Cep126, Cep170, Cep20, Cers3, Cfap221, Cfap73, Cfap91, Cggbp1, Chadl, Chpf2, Chrna10, Chst7, Chsy1, Cib2, Cimap2, Ckap4, Clcf1, Clcn6, Cldn24, Clec10a, Clec12a, Clec4b1, Clec4g, Clec9a, Clk4, Clstn2, Clvs1, Cnksr2, Cnksr3, Cntfr, Coil, Col1a2, Col26a1, Col28a1, Col7a1, Col8a2, Copg2os2, Cox7b2, Crb3, Creg2, Crispld1, Crlf1, Crnde, Crybb2, Crybg3, Crygb, Csde1, Csf1, Csmd1, Csn1s2b, Cspg4, Cst13, Cst5, Ctnna3, Cttnbp2, Ctxn2, Cxcl10, Cyp4a14, Cyp4a31, Cyria, Cyrib, D2Ertd127e, D5Ertd798e, D9Ertd115e, D9Wsu90e, Dab2, Dagla, Dapk1, Dbil5, Dbt, Dck, Ddx25, Dedd2, Defb11, Defb14, Defb29, Defb42, Dennd6a, Dep1, Depdc5, Depdc7, Dera, Desi2, Dexi, Dlc1, Dnaaf5, Dnah10, Dnah17, Dnah7b, Dnai4, Dnm3, Dnmt3bos, Dock11, Dpep3, Dph2, Dph7, Dpys, Drd5, Dscam, Dthd1, Duoxa1, Dus4l, Dusp10, Dusp15, Dusp22, Dusp6, Dux, Duxbl1, Dync1i1, Dzank1, Ecm2, Eeig2, Efcab5, Efcab9, Egf, Egr1, Egr3, Ehd4, Eid2, Eid2b, Eif2ak3, Eif2s1, Eif5a2, Eif5b, Elac1, Elmo1, Eml5, Ep300, Epb41l4aos, Epha1, Ephb1, Erich3 (PMID 29264374)
- Etnppl, Etv3l, Evi2a, Exoc5, Extl1, Fabp12, Fam117b, Siral2, Fam149a, Fam161b, Fam170b, Fam171b, Fam177a, Fam199x, Mims1, Fam221a, Fam234b, Fam43a, Dipk1a, Fam78b, Lratd1, Fam89a, Fbxl6, Fbxo24, Fbxo42, Fbxw20, Fcgr1, Fcgr2b, Fcnaos, Fetub, Fezf1, Fhl4, Fignl1, Fkbp11, Fkbp9, Flnb, Flrt3, Fmod, Fndc9, Folr1, Foxf2, Foxred2, Frem1, Frmpd1, Frmpd4, Fscn2, Fthl17a, Fut1, Fut4-ps1, Fut7, Fzd10, Fzd9, Gabra2, Gabrp, Galk2, Galnt6os, Garem2, Gas2, Gast, Gata1, Gata4, Gcfc2, Gch1, Gcnt1, Gdf1, Gdf9, Gdnf, Ggct, Gh, Gjb2, Gjc1, Glipr1l3, Glrp1, Gml2, Gna15, Gnat2, Gnl1, Golga3, Gopc, Gpat2, Gpc2, Gpha2, Gphb5, Gpr132, Gpr162, Gpr176, Gpr34, Gpr61, Gpr65, Gpr82, Gpr85, Gprc5c, Grhl1, Grik4, Grk4, Gsto2, Gtf2e1, Gtpbp4, Guca1b, Gucy1a2, Gucy2g, Gzmc, H2ab2, H2ac4, H2al1a, H2al1e, H2bc26, H2-Ea, H4c17, H60b, H60c, Havcr2, Hbb-bh1, Hbq1b, Hcar2, Hck, Hcrtr2, Hectd2, Hecw1, Hes1, Heyl, Hfm1, Hhla1, Hic2, Higd1b, Hip1, Hipk1, H2ac21, Hmga2-ps1, Hmgcll1, Hmgn3, Hoxa1, Hoxa2, Hoxc4, Hpdl, Hrh3, Hs3st3a1, Hs3st3b1, Hs3st6, Hsd3b4, Hspa1l, Htr1b, Htr7, Ier5, Ifi205, Ifi208, Ifna11, Il12rb2, Il18r1, Il1f10 (PMID 29264374)
- Il1r2, Il3, Il33, Il36a, Il5ra, Insc, Invs, Iqck, Iqsec3, Isg20l2, Isl2, Itga10, Itgb2l, Itpa, Izumo2, Jpt2, Junos, Kansl1l, Katnbl1, Kbtbd4, Kbtbd8, Kcne5, Kcnj14, Kcnk13, Kcnmb3, Kcnmb4, Kcnmb4os1, Kcnq5, Kcnv1, Kctd12, Kctd21, Poglut3, Klc3, Klf11, Klhl1, Klhl2, Klhl3, Klhl32, Klk11, Klk12, Klk9, Klra1, Klra17, Klra9, Klrc1, Klre1, Klrg1, Klrg2, Kmt2d, Krt10, Krt12, Krt78, Krt80, Krtap16-1, Krtap28-13, Krtap3-1, Krtap4-9, Krtap9-5, L3mbtl1, Lair1, Lamtor3, Lao1, Lat2, Slc7a8, Lce1c, Lce3b, Lce3c, Lce3d, Lcorl, Leo1, Lhfpl5, Lhx1, Lif, Lin54, Lingo2, Lipo4, Lipt2, Lkaaear1, Llph, Lnp1, Loxhd1, Lpar3, Lrp1, Lrp12, Lrrc15, Lrrc25, Lrrc4c, Lrrc75b, Lrrn1, Lta4h, Lurap1, Ly6g5c, Ly6k, Lysmd2, Lyst, Lyz1, Lzts1, Lzts3, Mab21l1, Mab21l3, Macir, Macroh2a3, Mafb, Magea3, Magee1, Mageh1, Mak16, Mamdc4, Man2c1os, Manea, Maneal, Manf, Map10, Mapkapk2, Marchf10, Mb21d2, Mbtps2, Mchr1, Mdfi, Med10, Med12l, Med8, Megf10, Megf6, Mei1, Meltf, Mex3a, Mex3d, Slc60a2b, Mgarp, Mgme1, Mir22hg, Mirg, Misfadt, Mmp16, Mndal, Mob3c, Mok, Mpped2, Mrap2, Mreg, Mrgpra3, Mrgprb4, Mro, Mroh4, Mrpl35, Ms4a13, Ms4a6c, Ms4a7, Mtag2, Mtcl3 (PMID 29264374)
- Mterf1b, Mterf3, Mthfd2l, Mttp, Musk, Mvb12b, Mybph, Mycn, Myh10, Myo15a, Myo16, Myo5a, Myog, Myrf, Myt1l, N4bp2l1, Naa50, Nanp, Nap1l2, Nat3, Nat8, Nav1, Ndufa8, Ndufaf8, Nebl, Nectin4, Nedd4, Nefh, Nelfa, Nin, Nipal3, Nkap, Nkapl, Nkrf, Nlgn1, Nob1, Nol11, Npat, Nphs2, Npl, Npvf, Nqo1, Nr4a2, Nr6a1, Nrcam, Nsrp1, Nt5dc1, Nt5dc3, Ntn1, Ntng1, Nucb2, Nudt10, Nudt11, Numbl, Nup54, Nup88, Nxf2, Oaf, Oas1d, Odf4, Olfm3, Or10a4, Or10ac1, Or10b1, Or10h28, Or10j3, Or10k2, Or10x1, Or11a4, Or11g1, Or12d13, Or13c7e, Or14j7, Or1ab2, Or1e31, Or1p1, Or1q1, Or2a20, Or2ag17, Or2ag19, Or2ag20, Or2ak5, Or2at1, Or2f2, Or2l13, Or2v2, Or2y15, Or2y1c, Or3a4, Or4a72, Or4b1d, Or4c117, Or4c127, Or4c15, Or4e2, Or4f14, Or4f53, Or4f59, Or4z4, Or51a10, Or51b6, Or51v14, Or52b3, Or52n3, Or52p2, Or56a3b, Or5a1, Or5ac25, Or5an9, Or5c1, Or5d47, Or5p51, Or5p55, Or5p59, Or5t16, Or5w18, Or5w20, Or6b3, Or6c200-ps1, Or6c5c, Or6c69b, Or6k4, Or6k6, Or7e178, Or7g25, Or8b12, Or8b1c, Or8b38, Or8b46, Or8b8, Or8g30, Or8g32, Or8j3c, Or8k22, Or8k53, Or9q1, Orc1, Orc4, Ostf1, Ostm1, Otop3, Otub2, Otud3, Otud6b, Ovch2, Oxsm, P2ry12, P4ha2, Pabpc6, Paip2b (PMID 29264374)
- Pank1, Pcdhac2, Pcdhb18, Pcnx4, Pdgfb, Pds5b, Peli3, Pelo, Per1, Pex14, Pfdn2, Pfdn4, Pfkfb2, Pgap1, Pglyrp3, Pgm1, Phc1, Phf11a, Phf6, Phka1, Phlda2, Phox2a, Phtf2, Phyhip, Pigg, Pigm, Pigw, Pik3ca, Pilra, Pinc, Pirb, Pitpnb, Pkd1l2, Pkia, Pla2g3, Pla2r1, Plaa, Plaat3, Platr22, Platr25, Platr27, Plcxd2, Pld6, Plek, Plekhg1, Plekhn1, Plekhs1, Plpp7, Plppr5, Plxnb1, Plxnc1, Pnma2, Pnp2, Poglut1, Polm, Polr3e, Pou4f1, Ppm1a, Ppp1r26, Ppp1r3f, Ppp2r2c, Pramel1, Pramel7, Prdm2, Prdx4, Prex1, Prim2, Prmt6, Prop1, Prrg1, Prss22, Prss54, Prss57, Prtn3, Psd2, Psg21, Psg27, Psmb2, Psmg2, Ptcra, Ptgdr2, Ptgir, Ptgr1, Ptpn22, Ptpre, Ptprm, Pus10, Pvt1, Pxt1, Pycr3, Rab11fip1, Rab30, Rab33a, Rab36, Rab39a, Rab40b, Rai2, Ranbp17, Ranbp6, Rapsn, Rasgrp4, Rassf5, Rbm12, Rbm12b1, Rbm25, Rbms3, Rce1, Rcn1, Rcor2, Reck, Reep1, Rergl, Ret, Rfx4, Rhbdd1, Rhbdf2, Rhbdl3, Rhou, Rhov, Rhox1, Rian, Rif1, Ripk2, Ripk4, Rnf13, Rnf151, Rnf157, Rnu12, Robo3, Rpf2, Rpl13-ps6, Rps4l, Rps6kl1, Rpusd4, Rrad, Rragb, Rreb1, Rsbn1, Rsl1, Rspry1, Rtl5, Rttn, Rwdd2a, Rwdd4a, Rxfp4, S1pr2, Sall1, Samtor, Sap30, Sarnp (PMID 29264374)
- Scgb1a1, Scgb1b7, Scgb2b2, Scgb2b7, Scimp, Scn3b, Scn4b, Sco1, Sdr9c7, Sebox, Sec24b, Sec24d, Sema3d, Sema4b, Sema4d, Senp8, Septin14, Serac1, Serp2, Serpina1f, Serpinb11, Serpinb1c, Serpinb3c, Serpinb6c, Spic, Serpinb6e, Serpine3, Sertad3, Setbp1, Sgip1, Sgk3, Sgtb, Sh2d1b1, Sh3bp2, She, Shisa4, Shq1, Shroom1, Siah2, Simc1, Sirpa, Six1, Six4, Ska2, Skint10, Skint3, Skp2, Slc13a5, Slc14a1, Slc16a12, Slc16a14, Slc16a6, Slc19a2, Slc22a13, Slc23a1, Slc25a2, Slc26a4, Slc26a9, Slc27a6, Slc35g3, Slc5a10, Slc6a15, Slc6a20b, Slc6a3, Slc6a9, Slc7a11, Slc7a3, Slc7a5, Slc7a6, Slc9a7, Slc9b2, Slco1a1, Slco5a1, Slurp1, Slx, Sly, Smad9, Smarca1, Smarcad1, Smarcb1, Smgc, Smim40, Smyd1, Snap91, Snapc1, Snhg14, Snrnp27, Snx7, Sos2, Sox5, Sp4, Sp9, Spaca9, Spag1, Spata9, Spcs3, Speer9-ps1, Spin2c, Spin4, Spink10, Spmip8, Spns2, Spns3, Spock3, Spp1, Sprr2a2, Spx, Srfbp1, Srp54b, Srsf10, Ss18l1, St3gal4, St6galnac1, Stac3, Stag3, Stat4, Stc2, Stk32a, Stmnd1, Stpg2, Stra6, Sult2a8, Sult5a1, Sumf2, Suox, Susd5, Sv2b, Sval2, Synb, Syt1, Sytl3, Tada2b, Taf11, Taf13, Tafa1, Tafa2, Tafa3, Tal1, Tamalin, Tas2r137, Tasor2, Tasp1, Tat, Tbc1d1, Tbc1d21, Tbc1d23, Tbc1d31, Tbx22, Tceal7, Tceal8, Tcerg1 (PMID 29264374)
- Tcl1b5, Tdg, Tdh, Tdrd1, Teddm3, Tenm3, Tfec, Tff1, Tg, Tgds, Tgm1, Tgm4, Tgtp2, Thoc1, Thop1, Thumpd1, Thumpd2, Tifa, Tigd3, Timd4, Tlcd3a, Tlcd5, Tlr8, Tm2d1, Tmbim7, Tmed5, Tmed8, Tmem107, Tmem151b, Tmem185b, Tmem263, Tmem266, Tmem278, Cdc50a, Tmem38b, Tmem63b, Tmem71, Tmem74b, Tmem81, Mymk, Tmpo, Tmprss7, Tmsb4x, Tnfaip6, Tnfaip8l2, Tnfrsf25, Tnfrsf9, Tnfsf11, Tnfsf9, Tnni3k, Tomm20, Tpbg, Tpd52l1, Tpr, Tpst2, Tpte, Trappc11, Trappc13, Trappc2, Trcg1, Treml2, Trex2, Trib1, Trim11, Trim2, Trim21, Trim65, Triqk, Trmo, Trmt13, Tro, Trp53tg5, Trpc6, Trpm1, Tspyl3, Ttc32, Ttc39b, Ttc7, Ttpal, Tub, Tuba1a, Tubb1, Tut4, Tvp23bos, Txndc5, Tyro3, Uba3, Uba6, Ubash3b, Ube2dnl2, Ube2g1, Ube2z, Ufl1, Ugt8a, Unc13c, Unc5a, Unc5cl, Unc80, Uroc1, Uso1, Usp4, Usp51, Ust, Uvrag, Uxs1, Vav3, Vax2, Vax2os, Vmn1r101, Vmn1r124, Vmn1r168, Vmn1r173, Vmn1r178, Vmn1r183, Vmn1r191, Vmn1r194, Vmn1r195, Vmn1r201, Vmn1r212, Vmn1r214, Vmn1r216, Vmn1r227, Vmn1r231, Vmn1r236, Vmn1r26, Vmn1r43, Vmn1r47, Vmn1r48, Vmn1r52, Vmn1r59, Vmn1r89, Vmn2r111, Vmn2r112, Vmn2r4, Vmn2r52, Vmn2r55, Vmn2r58, Vpreb1b, Vps16, Vps53, Vrk2, Vsig10l, Vwc2, Wbp11, Wdr20rt, Wdr27, Wdr36, Wdr38, Wdr43, Wdr59 (PMID 29264374)
- Wdr93, Wfdc9, Wnt10b, Wnt6, Wnt7b, Wwc2, Wwox, Xk, Xkr8, Xkrx, Xlr, Xlr4b, Xpo1, Xpot, Yod1, Ypel2, Zbtb1, Zbtb10, Zbtb18, Zbtb21, Zbtb24, Zbtb32, Zbtb46, Zbtb8b, Zc3h12c, Zc3hav1l, Zcchc2, Zcchc8, Zdhhc15, Zeb2os, Zfand4, Zfp119b, Zfp133-ps, Zfp184, Zfp248, Zfp266, Zfp30, Zfp324, Zfp345, Zfp36l2, Zfp40, Zfp449, Zfp503, Zfp518b, Zfp52, Zfp521, Zfp53, Zfp532, Zfp560, Zfp57, Zfp593, Zfp597, Zfp619, Zfp708, Zfp715, Zfp74, Zfp78, Zfp786, Zfp811, Zfp862-ps, Zfp872, Zfp874b, Zfp936, Zfp943, Zfp946, Zfp948, Zfp984, Zfp985, Zfp987, Zfp992, Zfyve16, Zik1, Zim3, Zmat3, Zmym6, Zscan20, Zswim1, Zswim2 (PMID 29264374)
- Aacs, Abca1, Abca5, Abca8a, Abcc8, Abhd3, Abi3, Ablim3, Abra, Acaa2, Acaca, Acacb, Acadm, Acads, Acbd4, Ace, Acer2, Ackr2, Acot10, Acot13, Acp5, Acsl1, Acsm3, Acss2, Actc1, Actg1, Actn2, Acvrl1, Adam28, Adam33, Adamdec1, Adamts4, Adamts5, Adcy6, Adgrg6, Adh7, Adipor2, Adprhl1, Adra2a, Adrb1, Aebp1, Agbl2, Ager, Ago2, Agpat2, Agr3, Agt, Agxt, Ahnak, Aifm2, Ak7, Ak8, Akap14, Akap6, Alas1, Aldh1a1, Aldh1l1, Aldh2, Aldh3b1, Alox12, Ampd1, Amy1, Ank1, Ankrd1, Ankrd33b, Ankrd40, Ankrd42, Ankrd6, Anxa13, Aoc1, Aoc3, Apcdd1, Apln, Aplnr, Aplp1, Apobec2, Apoc3, Apoe, Aqp1, Aqp3, Arap2, Arhgap31, Arhgdig, Arhgef15, Arhgef17, Arhgef18, Arl4a, Art1, Art3, Art5, Arxes2, Asb14, Asb2, Ascl1, Asgr1, Atp13a3, Atp1a2, Atp1b1, Atp2a1, Atp2a2, Atp2b2, Atp2c2, Atp5f1b, Atp5mc1, Atp9a, Atrnl1, Auts2, Azgp1, B3galt2, B3gnt4, B9d1, Banp, Bcam, Bcan, Bcas1, Bckdhb, Bdh1, Bdp1, Bex1, Bicd2, Bmp6, Bmp7, Bmpr2, Bnip3, Bpifa1, Bpifb1, Brwd1, C1qtnf12, Cadm1, Calhm2, Calml3, Calml4, Camk2b, Capn2, Capns1, Capsl, Ca5b, Card10, Caskin2, Casq2, Cat, Cav1, Cav2, Cav3, Cavin2, Cfap263, Ccdc141, Ccdc146, Drc12, Ccdc25 (PMID 23557971)
- Ccdc30, Ccdc33, Drc2, Ccdc71, Ccdc80, Ccdc85a, Cfap184, Ccnd2, Ccnl1, Cd248, Cd24a, Cd300e, Cd38, Cdc14a, Cdc42, Cdc42bpg, Cdc42ep1, Cdc42ep2, Cdh16, Cdh26, Cdkl1, Cds2, Cdv3, Ceacam1, Cers4, Ces1d, Ces1e, Ces1f, Ces1g, Ces2g, Ces3b, Cfap144, Cfap210, Cfap44, Cfap45, Cfap52, Cfap53, Cfap57, Cfap70, Chac1, Chad, Chchd10, Chchd6, Chordc1, Chrdl1, Chst8, Cidea, Cilk1, Cilp2, Ckm, Ckmt1, Ckmt2, Clec1a, Clec2d, Clec3b, Clic5, Clk1, Clstn3, Clxn, Clybl, Cmbl, Cmya5, Cnn1, Cnr2, Col14a1, Col15a1, Col1a1, Col4a2, Col4a3, Colec11, Colgalt2, Coq10b, Coq8a, Coq9, Cox17, Cox6a2, Cox7a1, Cox7a2l, Cox8b, Cpe, Cpq, Cpt1b, Cpt2, Cpxm2, Crat, Creb3l4, Crem, Crhr2, Crispld2, Cryaa, Cryab, Csad, Csrp1, Csrp2, Csrp3, Cst8, Cst9, Ctla2a, Ctla2b, Ctnnal1, Ctsd, Ctsf, Cul9, Cxcr6, Cycs, Cyp1a1, Cyp1b1, Cyp26b1, Cyp2a4, Cyp2b13, Cyp2b9, Cyp2c40, Cyp2d9, Cyp4a12a, Cyp4f15, Cys1, Cyth3, Dbi, Dbndd1, Dbp, Dcaf12l1, Dcdc2a, Dcn, Dct, Ddit4l, Ddo, Ddost, Ddx6, Deptor, Des, Dgat1, Dgat2, Dhh, Dhrs3, Dhrs7c, Dio2, Dis3, Dll4, Dmpk, Dmrt2, Dnaaf1, Dnah12, Dnah3, Dnah5, Dnah6, Dnai1, Dnai3, Dnaja1, Dnaja4, Dnajb1 (PMID 23557971)
- Dnajc15, Dnajc28, Dnali1, Dner, Doc2g, Dock4, Dpcd, Dpep1, Dpt, Dpyd, Drc1, Drc3, Dtx2, Dydc2, Dync2h1, Dynll2, Dynlrb2, Dynlt4, Ear1, Ear10, Ear6, Ebf2, Ebf3, Ech1, Echdc1, Echdc3, Echs1, Edil3, Ednrb, Eef2, Efcab10, Efcab12, Drc8, Efcab3, Efemp1, Egln3, Ehbp1, Eif3f, Eml2, Emp2, Enah, Eng, Eno1, Eno3, Entrep1, Ephx1, Ephx2, Erf, Esr1, Evc, F2, Fabp1, Fabp3, Fah, Fam13a, Fam162b, Fam216b, Fam3d, Fam81a, Fanca, Fank1, Fasn, Fbln1, Fbln2, Fbln5, Fbxl22, Fbxo30, Fbxo36, Fcgrt, Fermt2, Ffar4, Fgf1, Fgf12, Fgg, Fgl2, Fhdc1, Fhit, Fhl1, Fhl2, Fibin, Fli1, Flnc, Flrt2, Fmnl2, Fmo1, Fmo2, Fmo3, Fn3k, Fndc1, Fndc5, Foxc1, Foxj1, Foxo6, Fpr1, Frmd5, Fuom, Fus, Gabarapl1, Galnt15, Galnt18, Gas1, Gata2, Gbe1, Gbp11, Gc, Gdf10, Gdpd1, Gigyf2, Gjb5, Gna11, Gnas, Gng13, Gnmt, Got1, Gp2, Gp9, Gpam, Gpat3, Gpc1, Gpc3, Gpr155, Ackr5, Gpr37l1, Gprc5b, Gpt, Gpt2, Grap, Gria1, Grn, Gsn, Gsta1, Gsta3, Gstm1, Gstm3, Gstm5, Gsto1, Gstz1, Gtsf1l, Gucy1a1, Gucy1b1, Gys2, H1f10, H3f3a, Hacd4, Hadhb, Hamp, Hdc, Hecw2, Heph, Hes6 (PMID 23557971)
- Hey1, Hgf, Hhatl, Hibch, Hjurp, Hk2, Hoxb5, Hrc, Hsd11b1, Hsp90aa1, Hspa12b, Hspa1a, Hspa4l, Hspb1, Hspb3, Hspb7, Hspb8, Hsph1, Htr2c, Htra1, Htra3, Hyal1, Hydin, Icam2, Id3, Id4, Idh3b, Ifng, Ift172, Ift70b, Ift74, Igfbp3, Igfbp4, Igfbp6, Igkv8-16, Igsf1, Il16, Ildr1, Impdh1, Inhba, Inmt, Inppl1, Drc11, Iqsec1, Irag1, Irs1, Irx1, Irx5, Itga6, Itgb1bp2, Itgb4, Itgb8, Itih5, Itk, Ivd, Jade1, Jag1, Jph2, Kansl3, Kazald1, Kcna1, Kcne2, Kcne3, Kcnk3, Kcnmb2, Kctd10, Kctd12b, Khk, Kif1b, Kif1c, Kif26a, Kitl, Klf10, Klf13, Klf15, Klf2, Klf5, Klf7, Klf9, Klhdc7a, Klhl30, Klhl31, Klhl5, Klk8, Kndc1, Kng1, Kras, Krt14, Krt15, Krt17, Krt18, Krt19, Krt5, Krt7, Krt79, Krt8, Krtap12-1, Lamb2, Laptm4a, Laptm4b, Lars2, Lats2, Lctl, Ldb2, Ldb3, Lepr, Lgals12, Lgals7, Lgr6, Lhfpl6, Lipa, Lmod1, Lmod3, Loxl2, Lpin1, Lpin2, Lrat, Lratd1, Lratd2, Lrguk, Lrpap1, Lrrc10, Lrrc2, Lrrn4cl, Ltbp3, Ltbp4, Ltc4s, Ltf, Lum, Luzp1, Lynx1, Lypd2, Lyve1, Lyzl4, Mall, Mamdc2, Man1a2, Map1lc3a, Mapk10, Mapt, Matn2, Matn4, Mb, Mbnl1, Mbp, Mcrip2, Mdh1, Me1, Meig1, Mettl6 (PMID 23557971)
- Mfap2, Mgll, Micall1, Mlana, Mlf1, Mlip, Mmgt1, Mmp2, Mmp23, Mogat1, Mogat2, Morn3, Mpc1, Mpc2, Mrgprf, Mrps17, Mrps6, Msl1, Msn, Mtarc1, Mtfp1, Mtss1, Mtus2, Muc5b, Mup4, Mybpc3, Mybphl, Myh11, Myh4, Myh6, Myh8, Myl1, Myl12b, Myl3, Myl4, Myl7, Myl9, Myo18b, Myo1b, Myocd, Myom1, Myom2, Myoz2, N4bp3, Nckap5, Ndrg2, Ndrg4, Ndst1, Ndufa10, Ndufaf4, Ndufs2, Nectin3, Negr1, Nek1, Neurod2, Nexn, Nfia, Nfib, Nfix, Nherf2, Niban2, Nid2, Nipsnap2, Nkd2, Nkx6-2, Nme5, Nmrk2, Nnmt, Nostrin, Npas3, Nppa, Nr1d1, Nr1d2, Nrap, Nrg4, Nrgn, Nrp1, Nrtn, Nsg1, Nudt4, Nudt7, Obscn, Obsl1, Odad3, Ogn, Omd, Or4e1, Or52ab4, Ormdl3, Osbpl3, Osr1, P2ry1, P3h4, Pacrg, Pals1, Pals2, Paqr5, Pax9, Pcca, Pcdha6, Pcdha9, Pck1, Pcp4, Pcp4l1, Pcsk6, Pde4b, Pde4dip, Pde8b, Pdgfd, Pdgfra, Pdgfrl, Pdha1, Pdhb, Pdk1, Pdk4, Pdlim3, Pdlim4, Penk, Per2, Perp, Pfkfb1, Pfkfb3, Pfkm, Pgam2, Phactr1, Pi16, Pi4k2b, Pierce2, Pink1, Pinx1, Plaat1, Plcb1, Plekhf1, Plekhg6, Plin1, Plin4, Plin5, Pln, Plpp1, Pltp, Plvap, Pmm1, Pmvk, Pnpla3, Podxl, Pon1, Popdc1, Popdc2, Por, Pparg (PMID 23557971)
- Ppargc1a, Ppl, Ppp1r10, Ppp1r16b, Ppp1r1a, Ppp1r36, Ppp1r37, Pprc1, Prelp, Prickle1, Prickle2, Prkar2b, Prkd2, Prmt1, Proc, Prpf19, Prr15l, Prr18, Prrc2c, Prrx2, Prss23, Prx, Prxl2a, Psapl1, Pstk, Ptgis, Ptprb, Ptprz1, Purb, Purg, Pxdc1, Pxdn, Pygl, Qki, Rab6b, Rap2a, Rapgef3, Rapgef5, Rarb, Rasgef1a, Rassf3, Rassf8, Rassf9, Rbm24, Rbm5, Rbp1, Rbp4, Rbp7, Rbpms2, Rdx, Reg3g, Retn, Retsat, Rgs18, Rhbg, Rhoa, Rhox5, Rhpn2, Riiad1, Rin3, Ripor1, Ripply3, Rnase2a, Rnasel, Rnf144a, Rnf32, Rpl13a, Rragd, Rras2, Rsph1, Rsph14, Rsph4a, Rsrp1, Rtkn2, Rtl8b, Rusc2, Rxrg, S100b, S100g, Sbspon, Scara3, Scara5, Scel, Scgb1c1, Scgb3a1, Scgb3a2, Scin, Scn5a, Scube2, Sdcbp2, Sdsl, Selenop, Selenot, Sema3c, Sema3e, Sema3f, Sema6d, Serpina3k, Serpinf1, Sertad1, Sfpq, Sfrp4, Sfxn1, Sgcg, Sh2b3, Sh2d3c, Sh3bgr, Sh3bgrl2, Sh3d19, Sh3rf2, Sipa1, Slc13a4, Slc14a2, Slc15a2, Slc16a2, Slc16a4, Slc16a7, Slc22a1, Slc22a4, Slc23a2, Slc25a1, Slc25a10, Slc25a4, Slc27a1, Slc28a3, Slc2a12, Slc2a4, Slc2a5, Slc30a1, Slc44a1, Slc44a4, Slc47a1, Slc48a1, Slc52a3, Slc5a6, Slc5a8, Slc6a13, Slc6a2, Slc6a4, Slc7a10, Slc9a2, Slco2b1, Slit3, Sln, Smad6, Smad7, Smg6, Smoc1, Smpx, Snai2 (PMID 23557971)
- Snapc5, Sned1, Snrnp200, Snrpb, Snrpd3, Sntn, Snx3, Sobp, Sorbs1, Sorbs2, Sox18, Sox2, Sox7, Sox9, Spa17, Spag16, Spag6, Sparc, Spata18, Spata33, Specc1l, Sphk1, Spink2, Spr, Sptan1, Sptbn1, Srl, St8sia6, Star, Stard10, Stard8, Stk33, Stom, Sucnr1, Sulf2, Sult1a1, Sult1d1, Svep1, Swi5, Syncrip, Synm, Synpo2, Synpo2l, Syt10, Tagln, Tanc2, Tbc1d30, Tbkbp1, Tbx1, Tbx20, Tcap, Tcea3, Tcf21, Tcn2, Tcta, Tef, Tek, Tekt1, Tekt2, Tekt4, Tenm4, Tesc, Tff2, Tgtp1, Thbd, Thoc2, Thrsp, Thsd1, Timp2, Timp3, Timp4, Tjp1, Tlcd4, Tle1, Tm6sf1, Tmcc2, Tmeff2, Tmem120a, Tmem120b, Tmem140, Tmem158, Tmem182, Tmem204, Tmem212, Tmem38a, Tmem40, Tmem45b, Tmod2, Tmt1a, Tmt1a2, Tnnc1, Tnni2, Tnni3, Tnnt2, Tns2, Tnxb, Togaram1, Tpm1, Tpm2, Ift54, Trappc3, Trarg1, Trdn, Trim16, Trim54, Trim63, Trip4, Trnp1, Tsnaxip1, Tspan2, Tspan7, Tspan8, Tst, Ttc29, Ttc39c, Ttc9, Ttn, Twist2, Twsg1, Txlnb, U2af1, Ube2s, Ubtd2, Ubxn7, Uchl1, Uck1, Unc79, Uox, Upk1b, Use1, Utrn, Vapb, Vat1l, Vdac1, Vegfc, Vgll3, Vipr2, Vldlr, Vpreb3, Vps35, Vtn, Wasf2, Wdpcp, Wdr72, Wdr95, Wfdc1, Wfdc3, Wif1, Wscd1, Wwtr1 (PMID 23557971)
- Xirp2, Yipf7, Zeb1, Zfp341, Zfp553, Zfp608, Zfp750, Zfp955a, Zfpm1, Zfyve21, Zmat1, Zxdc, Zyx (PMID 23557971)
